STX12: innate immunity interactions
Curated in InnateDB. Organism: Homo sapiens.

STX12 interacts with ELAVL1 (physical association; STX12 rna). anti bait coimmunoprecipitation, epithelial cell, cervical cancer cell line, PMID 19322201